MNXR150449: sophoraflavanone-B,[reduced NADPH---hemoprotein reductase]:oxygen oxidoreductase (2'-hydroxylating)

Reaction: leachianone G (MNXM2250) + [Oxidized NADPH---hemoprotein reductase] (MNXM729103) + H2O (WATER) = [Reduced NADPH---hemoprotein reductase] (MNXM728239) + sophoraflavanone B (MNXM732931) + O2 (MNXM735438)
Not balanced or not checked.
EC numbers: 1.14.14.142 (8-dimethylallylnaringenin 2'-hydroxylase)

The same reaction in each source database:
- KEGG R08922 (sophoraflavanone-B,[reduced NADPH---hemoprotein reductase]:oxygen oxidoreductase (2'-hydroxylating)): Sophoraflavanone B + [Reduced NADPH---hemoprotein reductase] + Oxygen <=> Leachianone G + [Oxidized NADPH---hemoprotein reductase] + H2O
